KU0058948
Homo sapiens, Comparative Toxicogenomics Database, MeSH C506932

Effects on cell and tissue processes:
- [1-(propoxymethyl)maleimide co-treated with KU0058948] results in decreased cell population proliferation, in Bone and Bones, Cell Line, Tumor (PMID 21220316)
